GPS1 (G protein pathway suppressor 1)
Signalling relations curated in SPIKE. Organism: Homo sapiens.

Member of: COP9 (complex)
Upstream: ATM regulates (effect not stated) GPS1 by phosphorylation [Matsuoka 2007, PMID 17525332]
Upstream: ATR regulates (effect not stated) GPS1 by phosphorylation. Stokes et al (Comb Lab) [Stokes 2007, PMID 18077418]
Interacts with: TBC1D17 (IP) [PMID 16169070]; WRAP73 (Y2H) [PMID 17145710, 17353931]; GFER [PMID 15304329]